Reaction: NADP(+) + (R)-3-hydroxydecanoyl-ACP = 3-Oxodecanoyl-[acp] + NADPH
Not balanced or not checked.
Compounds:
- NADP(+) (MNXM5; chebi:58349), C21H25N7O17P3, charge -3, SMILES NC(=O)C1=CC=C[N+]([C@@H]2O[C@H](COP(=O)([O-])OP(=O)([O-])OC[C@H]3O[C@@H](N4C=NC5=C4N=CN=C5N)[C@H](OP(=O)([O-])[O-])[C@@H]3O)[C@@H](O)[C@H]2O)=C1
- (R)-3-hydroxydecanoyl-ACP (MNXM728728; chebi:137447), C10H19O2S*, charge 0, SMILES [*]SC(=O)C[C@H](O)CCCCCCC
- 3-Oxodecanoyl-[acp] (MNXM728592; chebi:1634), C10H17O2S*, charge 0, SMILES [*]SC(=O)CC(=O)CCCCCCC
- NADPH (MNXM738702; chebi:57783), C21H26N7O17P3, charge -4, SMILES NC(=O)C1=CN([C@@H]2O[C@H](COP(=O)([O-])OP(=O)([O-])OC[C@H]3O[C@@H](N4C=NC5=C4N=CN=C5N)[C@H](OP(=O)([O-])[O-])[C@@H]3O)[C@@H](O)[C@H]2O)C=CC1

The same reaction in each source database:
- KEGG: (3R)-3-Hydroxydecanoyl-[acyl-carrier protein] + NADP+ <=> 3-Oxodecanoyl-[acp] + NADPH

Names: (3R)-3-hydroxydecanoyl-[acyl-carrier-protein]:NADP+ oxidoreductase; 3-oxoacyl-[acyl-carrier-protein] reductase; fatty-acid synthase system; fatty-acyl-CoA synthase system
EC numbers: 1.1.1.-; 1.1.1.100 (3-oxoacyl-[acyl-carrier-protein] reductase); 2.3.1.85 (fatty-acid synthase system); 2.3.1.86 (fatty-acyl-CoA synthase system)
Source identifiers: KEGG R04534
MetaNetX MNXR152654
